Caption: Central sub-network of breast cancer. The size of a node denotes its significance with size increasing with significance. Dark nodes or nodes inside a contour denote previously identified breast cancer associated genes or genes interacting with known breast cancer genes
Paper: ancGWAS: a post genome-wide association study method for interaction, pathway and ancestry analysis in homogeneous and admixed populations. Emile R. Chimusa, et al. Bioinformatics. 2016 Feb 15;32(4):549-556. PMC5939890, F3
Pathway figure: Central sub-network of breast cancer
